MNXR113192: (2E,6E)-farnesyl-diphosphate diphosphate-lyase (alpha-eudesmol-forming)

Reaction: diphosphate (MNXM11) + alpha-eudesmol (MNXM5048) = (2E,6E)-farnesyl diphosphate (MNXM1363833) + H2O (WATER)
Mass and charge balanced.
Compounds:
- diphosphate (MNXM11; chebi:33019), HO7P2, charge -3, SMILES [H]OP(=O)([O-])OP(=O)([O-])[O-]
- alpha-eudesmol (MNXM5048; chebi:10278), C15H26O, charge 0, SMILES CC1=CCC[C@]2(C)CC[C@@H](C(C)(C)O)C[C@@H]12
- (2E,6E)-farnesyl diphosphate (MNXM1363833; chebi:175763), C15H25O7P2, charge -3, SMILES CC(C)=CCC/C(C)=C/CC/C(C)=C/COP(=O)([O-])OP(=O)([O-])[O-]
- H2O (WATER; mnx:WATER), H2O, charge 0, SMILES [H]O[H]
EC numbers: 4.2.3.85 (alpha-eudesmol synthase)

The same reaction in each source database:
- KEGG R09788 ((2E,6E)-farnesyl-diphosphate diphosphate-lyase (alpha-eudesmol-forming)): trans,trans-Farnesyl diphosphate + H2O <=> alpha-Eudesmol + Diphosphate
- MetaCyc RXN-10635: (2E,6E)-farnesyl diphosphate + H2O => alpha-eudesmol + diphosphate
- Rhea 30951: (2E,6E)-farnesyl diphosphate + H2O = alpha-eudesmol + diphosphate
- ModelSEED rxn16630 ((2E,6E)-farnesyl-diphosphate diphosphate-lyase (alpha-eudesmol-forming); R09788; alpha-eudesmol synthase): H2O + Farnesyldiphosphate = PPi + H+ + alpha-Eudesmol
